Mitochondrial ATP production, decreased leads to Disruption, Glucolipid metabolism
Key event relationship 3455, AOP-Wiki
Upstream event: Mitochondrial ATP production, decreased
Downstream event: Disruption, Glucolipid metabolism

Part of:
- DBDPE-induced inhibition of mitochondrial complex Ⅰ leading to population decline via neurotoxicity and metabotoxicity. (AOP 564)